Organism: Escherichia coli K-12 MG1655
EC: 1.1.1.298
General function: Involved in oxidoreductase activity
Specific function: Makes part of the rut operon, which is required for the utilization of pyrimidines as sole nitrogen source

Metabolites
3-Hydroxypropanoate; Hydrogen ion; Malonic semialdehyde; NADP; NADPH

Gene Ontology
Function: catalytic activity; oxidoreductase activity

References
PMID 9278503, PMID 16738553, PMID 16540542, PMID 8905232

Protein: Putative NADH dehydrogenase/NAD(P)H nitroreductase rutE (rutE, b1008, UniProt P75894); also called Pyrimidine utilization protein E